Transcription factor: BTAF1 (B-TFIID TATA-box binding protein associated factor 1)
Species: Homo sapiens
Database: TRRUST v2
Content: regulatory links found by sentence-based text mining and checked by hand

Repressed targets (2):
- DR1 (down-regulator of transcription 1): PMID 20627952
- TBP (TATA-box binding protein): PMID 20627952, 14988402, 15509807, 16858867
